TMC1 (SGD:S000005578)
Organism: Saccharomyces cerevisiae S288C
Type: Gene Ontology causal activity model

Annotated activities:
- TMC1 acts in cellular response to arsenic-containing substance [direct assay: PMID 27226598]
- TMC1 acts in cellular response to misfolded protein [direct assay: PMID 27226598]
- TMC1 has zinc ion binding [automatically integrated combinatorial: PMID 30358795]
Other statements:
- TMC1 (located in nucleus) [high throughput direct assay: PMID 14562095]